enabled by YJL118W Scer
Organism: Saccharomyces cerevisiae S288C
Type: Gene Ontology causal activity model
Gene products: YJL118W

Activities:
1. activity of YJL118W [GO_REF:0000015]
   occurs in: cellular_component [GO_REF:0000015]
   part of: biological_process [GO_REF:0000015]